(13R)-S-glutathionyl-(14S)-hydroxy-(4Z,7Z,9E,11E,16Z,19Z)-docosahexaenoate (cpd37705) in ModelSEED biochemistry

formula C32H45N3O9S, charge -2; SMILES CC/C=C\C/C=C\C[C@H](O)[C@@H](/C=C/C=C/C=C\C/C=C\CCC(=O)[O-])SC[C@H](NC(=O)CC[C@H]([NH3+])C(=O)[O-])C(=O)NCC(=O)[O-]; InChIKey NWYKIASJHFGEAN-CPMAONNBSA-L

Synonyms: (4Z,7Z,9E,11E,13R,14S,16Z,19Z)-13-({(2R)-2-{[(4S)-4-azaniumyl-4-carboxylatobutanoyl]amino}-3-[(carboxylatomethyl)amino]-3-oxopropyl}sulfanyl)-14-hydroxydocosa-4,7,9,11,16,19-hexaenoate; (4Z,7Z,9E,11E,13R,14S,16Z,19Z)-13-glutathionyl-14-hydroxy-docosahex-4,7,9,11,16,19-enoate; MCTR1; MCTR1(2-); maresin conjugate in tissue regeneration 1

MetaCyc CPD-25481; ChEBI 137407

Formed in:
- GSH + (13S,14S)-epoxy-(4Z,7Z,9E,11E,16Z,19Z)-docosahexaenoate <=> (13R)-S-glutathionyl-(14S)-hydroxy-(4Z,7Z,9E,11E,16Z,19Z)-docosahexaenoate (rxn53515)
Consumed in:
- H2O + (13R)-S-glutathionyl-(14S)-hydroxy-(4Z,7Z,9E,11E,16Z,19Z)-docosahexaenoate <=> L-Glutamate + (13R)-S-cysteinylglycinyl-(14S)-hydroxy-(4Z,7Z,9E,11E,16Z,19Z)-docosahexaenoate (rxn53516)
- Amino-Acids-20 + (13R)-S-glutathionyl-(14S)-hydroxy-(4Z,7Z,9E,11E,16Z,19Z)-docosahexaenoate <=> 5-L-GLUTAMYL-L-AMINO-ACID + (13R)-S-cysteinylglycinyl-(14S)-hydroxy-(4Z,7Z,9E,11E,16Z,19Z)-docosahexaenoate (rxn58093)